Reaction: Apaf-1 + Caspase-9 cleaved <-> Apaf-1-Caspase-9 cleaved complex (SABIO-RK)

Homo sapiens: enzyme, APAF1 (O14727), CASP9 (P55211), APAF1 (O14727), CASP9 (P55211). Source: Mathematical modeling identifies inhibitors of apoptosis as mediators of positive feedback and bistability (PMID 16978046).
  Apaf-1 + Caspase-9 cleaved => Apaf-1-Caspase-9 cleaved complex